MNXR108019: 2-hydroxypyridine,hydrogen-donor:oxygen oxidoreductase (5-hydroxylating)

Reaction: Reduced acceptor + 2-hydroxypyridine + O2 = 2,5-dihydroxypyridine + Acceptor + H2O
Not balanced or not checked.
Compounds:
- Reduced acceptor (MNXM1102419; keggC:C00030)
- 2-hydroxypyridine (MNXM4092; chebi:16540), C5H5NO, charge 0, SMILES OC1=CC=CC=N1
- O2 (MNXM735438; chebi:15379), O2, charge 0, SMILES O=O
- 2,5-dihydroxypyridine (MNXM888; chebi:16364), C5H5NO2, charge 0, SMILES OC1=CC=C(O)N=C1
- Acceptor (MNXM8975; keggC:C00028)
- H2O (WATER; mnx:WATER), H2O, charge 0, SMILES [H]O[H]
EC numbers: 1.14.99.26 (2-hydroxypyridine 5-monooxygenase)

The same reaction in each source database:
- KEGG R03206 (2-hydroxypyridine,hydrogen-donor:oxygen oxidoreductase (5-hydroxylating)): 2-Hydroxypyridine + Reduced acceptor + Oxygen <=> 2,5-Dihydroxypyridine + Acceptor + H2O
